Models of signaling in Hedgehog pathway activation in cancer
Understanding the Hedgehog Signaling Pathway in Acute Myeloid Leukemia Stem Cells: A Necessary Step toward a Cure. Daniel Lainez-González, et al. Biology (Basel). 2021 Apr;10(4):255. PMC8063837, F2

Models of signaling in Hedgehog pathway activation in cancer. (A) Type I: Ligand-Independent. (B) Type II: Ligand-Dependent Autocrine Stimulation. (C) Type III: Ligand-Dependent Paracrine Stimulation. (D) Type III: Ligand-Dependent Reverse Paracrine Stimulation.

Possible Homo sapiens genes, matched automatically to the figure's text: SMO, IL1A, IL1B
Possible Mus musculus genes, matched automatically to the figure's text: Smo, Il1a, Il1b
